Pathway figure: SOCS proteins and their roles in the development of glioblastoma
Paper: SOCS proteins and their roles in the development of glioblastoma. Lirui Dai, et al. Oncol Lett. 2022 Jan;23(1):5. PMC8607235, F5
Candidate Homo sapiens genes, from OCR of the figure and alias matching: SOCS3, GAB2, OSM, PIAS3, EGF

Caption: Negative regulation of the JAK/STAT pathway. (A) SOCS1 and SOCS3 bind directly to tyrosine-phosphorylated JAK via the SH2 domain, thereby inhibiting kinase activity. CIS inhibits STST by competing with STAT for docking position on receptors. An alternative regulatory approach is provided by the E3 ubiquitin ligase complex, which binds the SOCS box motif and ubiquitinates related proteins that target proteasomal degradation. (B) IL-6 family members bind to a common receptor subunit, gp130, which produce either homodimer or heterodimer when the ligand binds. JAK protein activation mediates downstream signal transduction through the MAPK and STAT3 pathways. The STAT3 dimer translocates to the nucleus and binds to common sequences in gene promoters including VEGF, MMP-9, IL-6 and SOCS3. SOCS3 inhibits cytoplasmic JAK activation and subsequent signal transduction, while PIAS3 inhibits DNA binding of STAT3 in the nucleus. The pharmacological inhibition of JAK activity by AG490 and WP1066 suppressed the signal leading to STAT3 activation, and various PTPs endogenously inhibit STAT3 activity. Hydroxobenzene sulfonate inhibits STAT3-mediated gene expression by attenuating STAT3-activated upstream kinase signaling. SOCS, suppressor of cytokine signaling; CIS, cytokine-inducible SH2-containing protein; PTP, protein tyrosine phosphatase; FGF, fibroblast growth factor; PIAS, protein inhibitor of activated STAT; OSM, oncostatin M.
